RHEA:88179: oleandomycin + UTP = oleandomycin 2'-O-phosphate + UDP + H(+)

Participants:
- oleandomycin [oleandomycin(1+)]: CHEBI:57933; formula C35H62NO12, charge 1; SMILES CO[C@H]1C[C@H](O[C@H]2[C@H](C)[C@@H](O[C@@H]3O[C@H](C)C[C@H]([NH+](C)C)[C@H]3O)[C@@H](C)C[C@@]3(CO3)C(=O)[C@H](C)[C@@H](O)[C@@H](C)[C@@H](C)OC(=O)[C@@H]2C)O[C@@H](C)[C@@H]1O
- UTP [UTP(4−)]: CHEBI:46398; formula C9H11N2O15P3, charge -4; SMILES O=c1ccn([C@@H]2O[C@H](COP(=O)([O-])OP(=O)([O-])OP(=O)([O-])[O-])[C@@H](O)[C@H]2O)c(=O)[nH]1
- oleandomycin 2'-O-phosphate [oleandomycin 2'-O-phosphate(1−)]: CHEBI:57607; formula C35H61NO15P, charge -1; SMILES CO[C@H]1C[C@H](O[C@H]2[C@H](C)[C@@H](O[C@@H]3O[C@H](C)C[C@H]([NH+](C)C)[C@H]3OP(=O)([O-])[O-])[C@@H](C)C[C@@]3(CO3)C(=O)[C@H](C)[C@@H](O)[C@@H](C)[C@@H](C)OC(=O)[C@@H]2C)O[C@@H](C)[C@@H]1O
- UDP [UDP(3−)]: CHEBI:58223; formula C9H11N2O12P2, charge -3; SMILES O=c1ccn([C@@H]2O[C@H](COP(=O)([O-])OP(=O)([O-])[O-])[C@@H](O)[C@H]2O)c(=O)[nH]1
- H(+) [hydron]: CHEBI:15378; formula H, charge 1; SMILES [H+]
Status: approved, chemically balanced.

Enzymes curated in Swiss-Prot (1 proteins, 1 organisms):
- Escherichia coli: mphA, Macrolide 2'-phosphotransferase I protein MphA (Q47396; curator inference; PMID:2478074)

Literature: PMID:1330822
